hsa-miR-4485-3p
Homo sapiens, miRTarBase

Content: experimentally tested microRNA to target interactions; genes are those of the organism named

Weak evidence from HITS-CLIP, PMID 23313552 (2):
MTMR12 RAP2B

Weak evidence from HITS-CLIP, PMID 23824327 (1):
- GPR37L1 (G protein-coupled receptor 37 like 1)

Weak evidence from PAR-CLIP, PMID 23446348 (1):
- UBE2K (ubiquitin conjugating enzyme E2 K)

Weak evidence from PAR-CLIP, PMID 23592263 (1):
TDRKH

Weak evidence from PAR-CLIP, PMID 24398324 (1):
- CLIP1 (CAP-Gly domain containing linker protein 1)

Weak evidence from PAR-CLIP, PMID 26701625 (1):
- CLPTM1 (CLPTM1 regulator of GABA type A receptor forward trafficking)

Weak evidence from PAR-CLIP, PMID 27292025 (1):
- DUSP8 (dual specificity phosphatase 8)
